Herrgård2008_MetabolicNetwork_Yeast (BioModels MODEL0072364382): Citric Acid Cycle
Organism: Saccharomyces cerevisiae
18 reactions.

1. aconitase (108), EC 4.2.1.3
   Citrate <=> Isocitrate  (cytoplasm)
   Evidence: PMID 9175438

2. isocitrate dehydrogenase (NADP) (776), EC 1.1.1.42
   Isocitrate + NADP+ <=> 2-Oxoglutarate + CO2 + NADPH  (cytoplasm)
   Evidence: PMID 9175438

3. citrate synthase (351), EC 2.3.3.1
   Acetyl-CoA + H2O + Oxaloacetate <=> Citrate + CoA + H+  (mitochondrion)
   Evidence: PMID 9140965

4. Aconitate hydratase (110), EC 4.2.1.3
   Citrate <=> Isocitrate  (mitochondrion)
   Evidence: PMID 9175438

5. Isocitrate dehydrogenase (NAD+) (775), EC 1.1.1.41
   Isocitrate + NAD+ <=> 2-Oxoglutarate + CO2 + NADH  (mitochondrion)
   Evidence: PMID 1644826

6. oxoglutarate dehydrogenase (lipoamide) (154), EC 1.2.4.2
   2-Oxoglutarate + H+ + Lipoamide <=> CO2 + S-Succinyldihydrolipoamide  (mitochondrion)
   Evidence: PMID 10224250

7. oxoglutarate dehydrogenase (dihydrolipoamide S-succinyltransferase) (155), EC 1.2.4.2
   CoA + S-Succinyldihydrolipoamide <=> Dihydrolipoamide + Succinyl-CoA  (mitochondrion)
   Evidence: PMID 2178788

8. Succinate--CoA ligase (ADP-forming) (1202), EC 6.2.1.5
   ATP + CoA + Succinate <=> ADP + Phosphate + Succinyl-CoA  (mitochondrion)
   Evidence: PMID 9874242

9. Isocitrate dehydrogenase (NADP+) (777), EC 1.1.1.42
   Isocitrate + NADP+ <=> 2-Oxoglutarate + CO2 + NADPH  (mitochondrion)
   Evidence: PMID 9813062

10. Aconitate hydratase (1334), EC 4.2.1.3
   Citrate <=> Isocitrate  (mitochondrion)
   Evidence: PMID 9175438

11. citrate synthase (1419), EC 2.3.3.1
   Acetyl-CoA + H2O + Oxaloacetate <=> Citrate + CoA + H+  (mitochondrion)
   Evidence: PMID 9140965

12. citrate synthase (352), EC 2.3.3.1
   Acetyl-CoA + H2O + Oxaloacetate <=> Citrate + CoA + H+  (peroxisome)
   Evidence: PMID 10587442

13. Isocitrate dehydrogenase (NADP+) (778), EC 1.1.1.42
   Isocitrate + NADP+ <=> 2-Oxoglutarate + CO2 + NADPH  (peroxisome)
   Evidence: PMID 9175438

14. Itaconate--CoA ligase (ADP-forming), mitochondrial (809), EC 6.2.1.5
   ATP + CoA + Itaconate <=> ADP + Itaconyl-CoA + Phosphate  (mitochondrion)
   Evidence: PMID 9874242

15. succinate dehydrogenase (ubiquinone-6), mitochondrial (1199), EC 1.3.5.1
   Ubiquinone-6 + Succinate <=> Fumarate + Ubiquinol-6  (mitochondrion)
   Evidence: PMID 9929002

16. succinate dehydrogenase (ubiquinone-6), mitochondrial (1720), EC 1.3.5.1
   Ubiquinone-6 + Succinate <=> Fumarate + Ubiquinol-6  (mitochondrion)
   Evidence: PMID 9929002

17. succinate dehydrogenase (ubiquinone-6), mitochondrial (1721), EC 1.3.5.1
   Ubiquinone-6 + Succinate <=> Fumarate + Ubiquinol-6  (mitochondrion)
   Evidence: PMID 9929002

18. succinate dehydrogenase (ubiquinone-6), mitochondrial (1722), EC 1.3.5.1
   Ubiquinone-6 + Succinate <=> Fumarate + Ubiquinol-6  (mitochondrion)
   Evidence: PMID 9929002